Pathway: chorismate biosynthesis
Organism: Flavobacterium johnsoniae (strain ATCC 17061 / DSM 2064 / JCM 8514 / BCRC 14874 / CCUG 350202 / NBRC 14942 / NCIMB 11054 / UW101) (Cytophaga johnsonae)

Class: Metabolic intermediate biosynthesis

Sub-pathway: chorismate from D-erythrose 4-phosphate and phosphoenolpyruvate
Step 5 of 7: Shikimate kinase, gene aroK (Fjoh_0053), UniProt A5FNY2, EC 2.7.1.71
  shikimate + ATP = 3-phosphoshikimate + ADP + H(+) [RHEA:13121]
  Cofactors: Mg(2+)
  Location: Cytoplasm
  Function: Catalyzes the specific phosphorylation of the 3-hydroxyl group of shikimic acid using ATP as a cosubstrate.
  Evidence for the pathway: by sequence model
Step 7 of 7: Chorismate synthase, gene aroC (Fjoh_4576), UniProt A5FB38, EC 4.2.3.5
  5-O-(1-carboxyvinyl)-3-phosphoshikimate = chorismate + phosphate [RHEA:21020]
  Cofactors: FMNH2
  Evidence for the pathway: by sequence model
